Curated chemical-gene interactions, Comparative Toxicogenomics Database
Organism: Mus musculus

The compound results in increased expression of protein:
- Bax, Il1b, Ptgs2, Rela (PMID 27625036)
- Icam1, Sele, Selp, Vcam1 (PMID 15821759)
- Tnf (PMID 16680017)

The compound results in decreased expression of protein:
- Bcl2, Nfkbia (PMID 27625036)
- Ocln, Tjp1 (PMID 16680017)

The compound results in increased phosphorylation of protein:
- Mapk1, Mapk3 (PMID 27625036)

The compound affects the localization of protein:
- Ocln, Tjp1 (PMID 16670640)

The compound results in increased activity of protein:
- Mpo (PMID 15821759)

Interactions in context:
- ALOX5 protein affects the reaction [the compound affects the localization of OCLN protein] (PMID 16670640)
- ALOX5 protein affects the reaction [the compound affects the localization of TJP1 protein] (PMID 16670640)
- ALOX5 protein affects the reaction [the compound results in increased activity of MPO protein] (PMID 15821759)
- ALOX5 protein affects the reaction [the compound results in increased expression of ICAM1 protein] (PMID 15821759)
- ALOX5 protein affects the reaction [the compound results in increased expression of SELE protein] (PMID 15821759)
- ALOX5 protein affects the reaction [the compound results in increased expression of SELP protein] (PMID 15821759)
- ALOX5 protein affects the reaction [the compound results in increased expression of VCAM1 protein] (PMID 15821759)
- ALOX5 protein affects the susceptibility to the compound (PMID 16670640)
- adelmidrol inhibits the reaction [the compound results in increased expression of BAX protein] (PMID 27625036)
- adelmidrol inhibits the reaction [the compound results in decreased expression of BCL2 protein] (PMID 27625036)
- adelmidrol inhibits the reaction [the compound results in increased expression of ICAM1 protein] (PMID 27625036)
- [JTE 907 co-treated with the compound] affects the expression of ICAM1 protein (PMID 30552973)
- zileuton inhibits the reaction [the compound results in increased expression of ICAM1 protein] (PMID 15821759)
- [JTE 907 co-treated with the compound] affects the expression of IL10 mRNA (PMID 30552973)
- [JTE 907 co-treated with the compound] affects the expression of IL12B mRNA (PMID 30552973)
- adelmidrol inhibits the reaction [the compound results in increased expression of IL1B protein] (PMID 27625036)
- [JTE 907 co-treated with the compound] affects the expression of IL1B mRNA (PMID 30552973)
- [JTE 907 co-treated with the compound] affects the expression of IL6 mRNA (PMID 30552973)
- adelmidrol inhibits the reaction [the compound results in increased phosphorylation of MAPK1 protein] (PMID 27625036)
- adelmidrol inhibits the reaction [the compound results in increased phosphorylation of MAPK3 protein] (PMID 27625036)
- 2-chloro-5-nitrobenzanilide promotes the reaction [the compound results in increased activity of MPO protein] (PMID 27625036)
- adelmidrol inhibits the reaction [the compound results in increased activity of MPO protein] (PMID 27625036)
- [JTE 907 co-treated with the compound] affects the activity of MPO protein (PMID 30552973)
- zileuton inhibits the reaction [the compound results in increased activity of MPO protein] (PMID 15821759)
- adelmidrol inhibits the reaction [the compound results in decreased expression of NFKBIA protein] (PMID 27625036)
- [JTE 907 co-treated with the compound] affects the expression of NFKBIA protein (PMID 30552973)
- Thalidomide inhibits the reaction [the compound results in decreased expression of OCLN protein] (PMID 16680017)
- zileuton inhibits the reaction [the compound affects the localization of OCLN protein] (PMID 16670640)
- adelmidrol inhibits the reaction [the compound results in increased expression of PTGS2 protein] (PMID 27625036)
- adelmidrol inhibits the reaction [the compound results in increased expression of RELA protein] (PMID 27625036)
- zileuton inhibits the reaction [the compound results in increased expression of SELE protein] (PMID 15821759)
- adelmidrol inhibits the reaction [the compound results in increased expression of SELP protein] (PMID 27625036)
- [JTE 907 co-treated with the compound] affects the expression of SELP protein (PMID 30552973)
- zileuton inhibits the reaction [the compound results in increased expression of SELP protein] (PMID 15821759)
- [JTE 907 co-treated with the compound] affects the expression of TGFB1 mRNA (PMID 30552973)
- Thalidomide inhibits the reaction [the compound results in decreased expression of TJP1 protein] (PMID 16680017)
- zileuton inhibits the reaction [the compound affects the localization of TJP1 protein] (PMID 16670640)
- adelmidrol inhibits the reaction [the compound results in increased expression of TNF protein] (PMID 27625036)
- [JTE 907 co-treated with the compound] affects the expression of TNF mRNA (PMID 30552973)
- Thalidomide inhibits the reaction [the compound results in increased expression of TNF protein] (PMID 16680017)
- zileuton inhibits the reaction [the compound results in increased expression of VCAM1 protein] (PMID 15821759)

Effects on cell and tissue processes:
- adelmidrol inhibits the reaction [the compound results in increased leukocyte migration involved in inflammatory response], in Colon (PMID 27625036)
- adelmidrol inhibits the reaction [[SR 144528 co-treated with the compound] results in increased leukocyte migration involved in inflammatory response], in Colon (PMID 27625036)
- the compound results in increased leukocyte migration involved in inflammatory response, in Colon (PMID 27625036)
- [SR 144528 co-treated with the compound] results in increased leukocyte migration involved in inflammatory response, in Colon (PMID 27625036)
- adelmidrol inhibits the reaction [[the compound affects lipid catabolic process] which results in increased abundance of Malondialdehyde], in Colon (PMID 27625036)
- the compound affects lipid catabolic process, in Colon (PMID 27625036)
- [the compound affects lipid catabolic process] which results in increased abundance of Malondialdehyde, in Colon (PMID 27625036)
- adelmidrol inhibits the reaction [[the compound affects protein modification process] which results in increased abundance of 3-nitrotyrosine], in Colon (PMID 27625036)
- the compound affects protein modification process, in Colon (PMID 27625036)
- [the compound affects protein modification process] which results in increased abundance of 3-nitrotyrosine, in Colon (PMID 27625036)
- adelmidrol inhibits the reaction [[the compound affects protein poly-ADP-ribosylation] which results in increased abundance of Poly Adenosine Diphosphate Ribose], in Colon (PMID 27625036)
- the compound affects protein poly-ADP-ribosylation, in Colon (PMID 27625036)
- [the compound affects protein poly-ADP-ribosylation] which results in increased abundance of Poly Adenosine Diphosphate Ribose, in Colon (PMID 27625036)
- [JTE 907 co-treated with the compound] results in increased T cell differentiation, in Mucous Membrane (PMID 30552973)

Compound: dinitrobenzenesulfonic acid (MeSH C007488)
